A pathway curated in 1 organisms.

Members:
- Hexachlorocyclohexane dehydrochlorinase 1 (EC 4.5.1.-), 1 protein: gamma-hexachlorocyclohexane = (3R,4S,5S,6R)-pentachlorocyclohexene + chloride + H(+); (3R,4S,5S,6R)-pentachlorocyclohexene = (3R,6R)-1,3,4,6-tetrachlorocyclohexa-1,4-diene + chloride + H(+)
- Hexachlorocyclohexane dehydrochlorinase 2 (EC 4.5.1.-), 1 protein: gamma-hexachlorocyclohexane = (3R,4S,5S,6R)-pentachlorocyclohexene + chloride + H(+); (3R,4S,5S,6R)-pentachlorocyclohexene = (3R,6R)-1,3,4,6-tetrachlorocyclohexa-1,4-diene + chloride + H(+)

Pathway: hexachlorocyclohexane degradation (xenobiotic degradation).
